Emerging role of RNA sensors in tumor microenvironment and immunotherapy
Emerging role of RNA sensors in tumor microenvironment and immunotherapy. Rui Yang, et al. J Hematol Oncol. 2022;15:43. PMC9006576, F1

Signaling pathways of RNA sensors in normal and cancer cells. RNA derived from virus infection, intracellular uptake, mitochondrial stress, chromosomal instability can be sensed by RNA sensors. RNA-sensing TLRs, including TLR3, TLR7 and TLR8, predominately localize to the endosome. All RNA-sensing TLRs form homodimers upon activation. TLR3 recruits TRIF to activate the kinases TBK1 and IKKE via activation of TRAF, resulting in phosphorylation and activation of the transcription factor IRF3 to drive type I IFN expression. TLR7 and TLR8 recruit MyD88. MyD88 then recruits the kinases IRAK4 and IRAK1, activates TRAF6 and TAK1, resulting in activation of IRF7 and NF-kB which drives IFN-I expression. RIG-I, LGP2, MDA5 and NOD2 recognize intracellular RNA, bind to the mitochondrial located adaptor protein MAVS, and trigger the activation of TRAF3 to activate TBK1 and drive type I IFN expression. RIG-I senses 3pRNA though MAVS signaling pathway and MAD5 induces IFN responses via TBK1-IRF3 pathway

Candidate Homo sapiens genes, from OCR of the figure and alias matching: MAVS, NOD2, TRAF3, TBK1, TLR3, IRF3, TLR8, TLR7, MYD88, TRAF6, IRF7
